Pathway: chlorophyll biosynthesis (light-independent)
Organism: Stangeria eriopus (Natal grass cycad) (Lomaria eriopus)

Class: Porphyrin-containing compound metabolism

Member: Light-independent protochlorophyllide reductase subunit B, gene chlB, UniProt Q33093, EC 1.3.7.7
  chlorophyllide a + oxidized 2[4Fe-4S]-[ferredoxin] + 2 ADP + 2 phosphate = protochlorophyllide a + reduced 2[4Fe-4S]-[ferredoxin] + 2 ATP + 2 H2O [RHEA:28202]
  Cofactors: [4Fe-4S] cluster
  Location: Plastid, chloroplast
  Function: Component of the dark-operative protochlorophyllide reductase (DPOR) that uses Mg-ATP and reduced ferredoxin to reduce ring D of protochlorophyllide (Pchlide) to form chlorophyllide a (Chlide). This reaction is light-independent. The NB-protein (ChlN-ChlB) is the catalytic component of the complex (By similarity).
